B3GLCT: pathway-derived functional interactions
Reactome functional interaction network. Organism: Homo sapiens.

B3GLCT acts on [catalysis] ADAMTS13, ADAMTS5, ADAMTS7, ADAMTSL1, ADAMTSL4, CFP, SPON1, THBS1.
B3GLCT is acted on by [expression control] CTCF.